ribophagy requires ATG11 Scer
GO-CAM causal activity model. Organism: Saccharomyces cerevisiae S288C.

Activities:
1. molecular adaptor activity, enabled by ATG11 [genetic interaction: PMID 17295840]
   part of: ribophagy [PMID 27659307]

Gene products: ATG11